IL20RA
Organism: Homo sapiens
Protein name: Interleukin-20 receptor subunit alpha

Receptors in cell-cell communication lists:
1. CD276 (CD276 antigen): listed by Cellinker (via LIANA)
2. CLEC14A (C-type lectin domain family 14 member A): listed by Cellinker (via LIANA)
3. LYPD6 (Ly6/PLAUR domain-containing protein 6): listed by Cellinker (via LIANA)
4. PCDHAC1 (Protocadherin alpha-C1): listed by Cellinker (via LIANA)